OptFlux repository model AraGEM: Aspartate drain
Organism: Arabidopsis thaliana
1 reaction.

- L-Aspartyl-tRNA(Asn)_c [cytosol] → L-Aspartate_biomass [biomass] + tRNA(Asn)_c [cytosol]. Bc8, no gene assigned.